Chorismate synthase (gene AROC, UniProt A6LDP9, HMDBP12945); also called CS, 5-enolpyruvylshikimate-3-phosphate phospholyase

Organism: Parabacteroides distasonis ATCC 8503
EC: 4.2.3.5
Specific function: Catalyzes the anti-1,4-elimination of the C-3 phosphate and the C-6 proR hydrogen from 5-enolpyruvylshikimate-3-phosphate (EPSP) to yield chorismate, which is the branch point compound that serves as the starting substrate for the three terminal pathways of aromatic amino acid biosynthesis. This reaction introduces a second double bond into the aromatic ring system.
Domains: Chorismate_synt (PF01264)

Associated metabolites:
D-Erythrose

Pathways:
Biosynthesis of amino acids (map01230); Biosynthesis of secondary metabolites (map01110); chorismate biosynthesis; Phenylalanine, tyrosine and tryptophan biosynthesis (map00400)

Gene Ontology:
Biological process: cellular amino acid biosynthetic process; aromatic amino acid family biosynthetic process; chorismate biosynthetic process
Molecular function: chorismate synthase activity

References:
PMID 17579514